MNXR206848: reaction in the MetaNetX namespace

Reaction: selenite (MNXM1157) [side 1] + a 2-demethylmenaquinone (MNXM739528) [side 2] + H2O (WATER) [side 1] = selenate (MNXM2282) [side 1] + 2-demethylmenaquinol-8 (MNXM558) [side 2]
Not balanced or not checked. Transport between compartments.
Compounds:
- selenite (MNXM1157; chebi:18212), O3Se, charge -2, SMILES O=[Se]([O-])[O-]
- a 2-demethylmenaquinone (MNXM739528; chebi:28192), C15H14O2, charge 0, SMILES CC(C)=CCC1=CC(=O)C2=CC=CC=C2C1=O
- H2O (WATER; mnx:WATER), H2O, charge 0, SMILES [H]O[H]
- selenate (MNXM2282; chebi:15075), O4Se, charge -2, SMILES O=[Se](=O)([O-])[O-]
- 2-demethylmenaquinol-8 (MNXM558; chebi:61873), C50H72O2, charge 0, SMILES CC(C)=CCC/C(C)=C/CC/C(C)=C/CC/C(C)=C/CC/C(C)=C/CC/C(C)=C/CC/C(C)=C/CC/C(C)=C/CC1=CC(O)=C2C=CC=CC2=C1O

The same reaction in each source database:
- VMH SELRdmqpp: 2-Demethylmenaquinol 8 [cytosol] + selenate [periplasm] => Water [periplasm] + 2-Demethylmenaquinone 8 [cytosol] + selenite [periplasm]
